AKAP13: innate immunity interactions
Curated in InnateDB. Organism: Homo sapiens.

- AKAP13 interacts with MAP1LC3A (physical association). two hybrid, PMID 19696020; anti tag coimmunoprecipitation, epithelial cell, embryonic kidney cell line, PMID 19696020; coimmunoprecipitation, epithelial cell, embryonic kidney cell line, PMID 19696020; pull down, epithelial cell, embryonic kidney cell line, PMID 19696020
- AKAP13 interacts with RHOA (physical association). coimmunoprecipitation, epithelial cell, embryonic kidney cell line, PMID 19696020; affinity chromatography technology, PMID 11696353
- AKAP13 physically interacts with MAP1LC3A (physical interaction). pull down, PMID 19696020